Recombination salvage pathway regulation
Access to PCNA by Srs2 and Elg1 Controls the Choice between Alternative Repair Pathways in Saccharomyces cerevisiae. Matan Arbel, et al. mBio. 2020 May-Jun;11(3):e00705-20. PMC7403780, FIG 6

Schematic representation of the recombination salvage pathway regulation. (A) Lesions or perturbations in the DNA (red star) cause fork arrest. The model presented here can take place at the stalled replication fork or, as shown, at ssDNA gaps left behind by arrested replication followed by restart downstream. Events can occur during DNA replication (S phase) or after the bulk of the replication has been completed (G2 phase). ssDNA will be immediately covered by RPA and Rad51. (B) During normal DNA replication, Srs2 binds to both SUMOylated lysines of PCNA. It inhibits the activity of Rad52 and evicts Rad51, thus precluding homologous recombination events. PCNA ubiquitylation will lead to damage bypass by translesion synthesis (TLS) or by template switch (TS). The choice between these two subpathways may depend on the nature and amount of accumulated DNA damage. (C) When lysine 164 of PCNA is mutated, Srs2 is still recruited by K127 SUMOylation. Srs2 inhibits the activity of Rad52 and Rad51, and since PCNA cannot be ubiquitylated, no DDT subpathway is available. The cells are thus extremely sensitive to DNA damage. (D) When Srs2 is deleted, or both lysines of PCNA that participate in Srs2 recruitment are mutated (pol30-RR), the salvage recombination is driven by Rad52 and Rad51. This requires unloading of PCNA by the Elg1 RFC-like complex (although some level of leakage exists). (E) In an Δelg1 pol30-RR strain, no TS or TLS recruitment is possible (as PCNA cannot become modified), and Srs2 is not recruited; however, the SR pathway cannot proceed because PCNA cannot be efficiently unloaded. As a consequence, the cells are sensitive to DNA damage.

Automatic matches of the figure's words to Homo sapiens gene names (unchecked): PCNA, SRS2, RAD52, RAD51
